MNXR189052: CTP:D-Tagatose 6-phosphate 1-phosphotransferase Galactose metabolism

Reaction: CDP + D-tagatofuranose 1,6-bisphosphate + H(+) = CTP + D-tagatofuranose 6-phosphate
Mass and charge balanced.
Compounds:
- CDP (MNXM1102191; chebi:58069), C9H12N3O11P2, charge -3, SMILES NC1=NC(=O)N([C@@H]2O[C@H](COP(=O)([O-])OP(=O)([O-])[O-])[C@@H](O)[C@H]2O)C=C1
- D-tagatofuranose 1,6-bisphosphate (MNXM1103932; chebi:58694), C6H10O12P2, charge -4, SMILES O=P([O-])([O-])OC[C@H]1OC(O)(COP(=O)([O-])[O-])[C@@H](O)[C@H]1O
- H(+) (MNXM1; mnx:PROTON), H, charge 1, SMILES [H+]
- CTP (MNXM1103718; chebi:37563), C9H12N3O14P3, charge -4, SMILES NC1=NC(=O)N([C@@H]2O[C@H](COP(=O)([O-])OP(=O)([O-])OP(=O)([O-])[O-])[C@@H](O)[C@H]2O)C=C1
- D-tagatofuranose 6-phosphate (MNXM1107945; chebi:58695), C6H11O9P, charge -2, SMILES O=P([O-])([O-])OC[C@H]1OC(O)(CO)[C@@H](O)[C@H]1O
EC numbers: 2.7.1.11 (6-phosphofructokinase)

The same reaction in each source database:
- BiGG r0610 (CTP:D-Tagatose 6-phosphate 1-phosphotransferase Galactose metabolism): CDP C9H12N3O11P2 + H+ + D-tagatofuranose 1,6-bisphosphate(4-) = CTP C9H12N3O14P3 + D-tagatofuranose 6-phosphate(2-)
- KEGG R03237 (CTP:D-tagatose 6-phosphate 1-phosphotransferase): CTP + D-Tagatose 6-phosphate <=> CDP + D-Tagatose 1,6-bisphosphate
- ModelSEED rxn02315 (CTP:D-Tagatose 6-phosphate 1-phosphotransferase; CTP:D-tagatose 6-phosphate 1-phosphotransferase; R03237): CTP + D-Tagatose 6-phosphate = H+ + CDP + D-Tagatose 1,6-biphosphate
- ModelSEED rxn32803 (CTP:D-Tagatose 6-phosphate 1-phosphotransferase; CTP:D-tagatose 6-phosphate 1-phosphotransferase; rxn751_p): CTP + D-Tagatose 6-phosphate = H+ + CDP + D-Tagatose 1,6-biphosphate
- VMH r0610: CTP + D-tagatofuranose 6-phosphate(2-) => h + CDP + D-tagatofuranose 1,6-bisphosphate(4-)
